MNXR171628: reaction in the MetaNetX namespace

Reaction: CMP + 1,2-dihexadecanoyl-sn-glycero-3-phospho-(1D-myo-inositol-3-phosphate) + H(+) = 1,2-dihexadecanoyl-sn-glycero-3-CDP + 1D-myo-inositol 3-phosphate
Mass and charge balanced.
Compounds:
- CMP (MNXM1103302; chebi:60377), C9H12N3O8P, charge -2, SMILES NC1=NC(=O)N([C@@H]2O[C@H](COP(=O)([O-])[O-])[C@@H](O)[C@H]2O)C=C1
- 1,2-dihexadecanoyl-sn-glycero-3-phospho-(1D-myo-inositol-3-phosphate) (MNXM146034; chebi:78995), C41H77O16P2, charge -3, SMILES CCCCCCCCCCCCCCCC(=O)OC[C@H](COP(=O)([O-])O[C@@H]1[C@H](O)[C@H](OP(=O)([O-])[O-])[C@@H](O)[C@H](O)[C@H]1O)OC(=O)CCCCCCCCCCCCCCC
- H(+) (MNXM1; mnx:PROTON), H, charge 1, SMILES [H+]
- 1,2-dihexadecanoyl-sn-glycero-3-CDP (MNXM1363966; chebi:77190), C44H79N3O15P2, charge -2, SMILES CCCCCCCCCCCCCCCC(=O)OC[C@H](COP(=O)([O-])OP(=O)([O-])OC[C@H]1O[C@@H](N2C=CC(N)=NC2=O)[C@H](O)[C@@H]1O)OC(=O)CCCCCCCCCCCCCCC
- 1D-myo-inositol 3-phosphate (MNXM1364686; chebi:58401), C6H11O9P, charge -2, SMILES O=P([O-])([O-])O[C@@H]1[C@@H](O)[C@H](O)[C@@H](O)[C@H](O)[C@@H]1O

The same reaction in each source database:
- Rhea 61220: 1,2-dihexadecanoyl-sn-glycero-3-CDP + 1D-myo-inositol 3-phosphate = 1,2-dihexadecanoyl-sn-glycero-3-phospho-(1D-myo-inositol-3-phosphate) + CMP + H(+)
